MNXR200380: reaction in the MetaNetX namespace

Reaction: L-isoleucyl-5'-AMP + a tRNAIle = an L-isoleucyl-[tRNAIle] + AMP
Not balanced or not checked.

The same reaction in each source database:
- MetaCyc RXN-23909: (L-isoleucyl)adenylate + a tRNAIle => an L-isoleucyl-[tRNAIle] + AMP + H+
